Data on one enzyme class from the literature (BRENDA) (part 1 of 2)
Reaction and mechanism in Vibrio harveyi: FMNH2 + NADP+ = FMN + NADPH + H+ (the enzyme exhibits double displacement or ping-pong kinetics) [Jablonski 1977]; FMNH2 + NADP+ = FMN + NADPH + H+ (ping-pong kinetic pattern) [Lei 1998]; FMNH2 + NADP+ = FMN + NADPH + H+ (the first step in catalysis, which is hydride transfer from C4 of NADPH to cofactor FMN, involves addition to the re face of the FMN, probably at the N5 position. The limited accessibility of the FMN binding pocket and the extensive FMN-protein hydrogen bond network are consistent with the observed ping-pong bisubstrate-biproduct reaction kinetics) [Tanner 1996]
Natural substrates and products in Vibrio harveyi: FMN + NADPH + H+ -> FMNH2 + NADP+ [Gerlo 1975, Jablonski 1977, Lei 1998, Lei 1994, Liu 1997, Chung 2012]
Substrates and products in Vibrio harveyi: FMN + NADPH + H+ -> FMNH2 + NADP+ (the affinity of the NADPH-specific reductase for NADPH is 1000 times greater than for NADH) [Gerlo 1975]; FAD + NADPH + H+ -> FADH2 + NADP+ [Jablonski 1977]; FMN + NADPH + H+ -> FMNH2 + NADP+ (the NADPH specific FMN reductase does not utilize NADH) [Jablonski 1977]; the enzyme also exhibits appreciable activity with some artificial acceptors: menadione, 2,6-dichlorophenolindophenol, KFeCN6 or 5,5'-dithiobis(2-nitrobenzoic acid). Low activity with methylene blue as acceptor [Jablonski 1977]; 2-thioFMN + NADPH + H+ -> 2-thioFMNH2 + NADP+ (the holoenzyme reconstituted with 2-thioFMN is catalytically active in using either FMN or 2-thioFMN as a substrate) [Liu 1997]; FAD + NADPH + H+ -> FADH2 + NADP+ (Vmax/KM for riboflavin is 6fold lower compared to Vmax/Km for FMN) [Liu 1997]; FMN + NADPH + H+ -> FMNH2 + NADP+ (the apoenzyme binds one FMN per enzyme monomer with a dissociation constant of 0.2 mM at 23°C. The reconstituted holoenzyme is catalytically as active as the native enzyme. FMN binding results in 87% and 92% of quenching of protein and flavin fluorescence, respectively, indicating a conformational difference between the apoprotein and the holoenzyme. Neither riboflavin nor FAD shows any appreciable binding to the cofactor site of the apoenzyme but both flavins are active substrates for the FMN-containing holoenzyme. The holoenzyme reconstituted with 2-thioFMN is catalytically active in using either FMN or 2-thioFMN as a substrate) [Liu 1997]; riboflavin + NADPH + H+ -> reduced riboflavin + NADP+ (Vmax/KM for riboflavin is 13fold lower compared to Vmax/Km for FMN) [Liu 1997]
Cofactors in Vibrio harveyi: NADPH (the affinity of the NADPH-specific reductase for NADPH is 1000 times greater than for NADH) [Gerlo 1975]; NADPH (the NADPH specific FMN reductase does not utilize NADH) [Jablonski 1977]; FMN (contains a tightly bound FMN cofactor) [Lei 1994]; FMN (the enzyme is specific for FMN as cofactor. FMN is recognized and tightly bound by a network of 16 hydrogen bonds, while steric considerations prevent the binding of FAD. A flexible loop containing a Lys and an Arg could account for the NADPH specificity) [Tanner 1996]; 2-thio-FMN (binds to the cofactor site of the apoenzyme with an affinity similar to that for FMN binding. The holoenzyme reconstituted with 2-thioFMN is catalytically active in using either FMN or 2-thioFMN as a substrate) [Liu 1997]; FMN (the apoenzyme binds one FMN per enzyme monomer with a dissociation constant of 0.2 mM at 23°C. The reconstituted holoenzyme is catalytically as active as the native enzyme. FMN binding results in 87% and 92% of quenching of protein and flavin fluorescence, respectively, indicating a conformational difference between the apoprotein and the holoenzyme. Neither riboflavin nor FAD shows any appreciable binding to the cofactor site of the apoenzyme but both flavins are active substrates for the FMN-containing holoenzyme) [Liu 1997]
Inhibitors (-) in Vibrio harveyi: 1,10-phenanthroline (0.005 M, 14% inhibition) [Jablonski 1977]; AMP (0.01 M, 28% inhibition) [Jablonski 1977]; dicoumarol (0.000325 M, 15% inhibition) [Jablonski 1977]; KCN (0.01 M, 10% inhibition) [Jablonski 1977]; N-ethylmaleimide (0.001 M, 26% inhibition) [Jablonski 1977]; p-hydroxymercuribenzoate (0.001 M, 80% inhibition) [Jablonski 1977]; rotenone (0.0004 M, 30% inhibition) [Jablonski 1977]; FMN at concentrations over 0.002 mM significantly inhibits the coupled reaction in both light intensity and quantum yield, and shows apparent noncompetitive and competitive inhibition patterns against NADPH and luciferase, respectively. No inhibition of the NADPH oxidation is detected under identical conditions [Lei 1998]
KM in Vibrio harveyi: 0.0005 mM for FMN (pH 6.8, 23°C) [Gerlo 1975]; 0.014 mM for FMN (pH 7.0, 23°C, spectrometric assay) [Jablonski 1977]; 0.018 mM for FMN (pH 5.6, 23°C, spectrometric assay) [Jablonski 1977]; 0.02 mM for NADPH (pH 5.6, 23°C, spectrometric assay) [Jablonski 1977]; 0.04 mM for NADPH (pH 7.0, 23°C) [Jablonski 1977]; 0.04 mM for NADPH (pH 7.0, 23°C, spectrometric assay) [Jablonski 1977]; the kinetic mechanism of FRP is changed to a sequential pattern with a Km(FMN) of 0.003 mM and a Km(NADPH) of 0.02 mM in a luciferase-coupled assay measuring light emission [Lei 1998]; 0.008 mM for FMN (pH 7.0, 23°C, single-enzyme spectrophotometric assay monitoring the NADPH oxidation) [Lei 1998]; 0.02 mM for NADPH (pH 7.0, 23°C, single-enzyme spectrophotometric assay monitoring the NADPH oxidation) [Lei 1998]; 0.003 mM for NADPH (pH 7.0, 23°C, enzyme derivative reconstituted from apoenzyme and 2-thioFMN) [Liu 1997]; 0.005 mM for FMN (pH 7.0, 23°C, native enzyme) [Liu 1997]; 0.007 mM for 2-thioFMN (pH 7.0, 23°C, enzyme derivative reconstituted from apoenzyme and 2-thioFMN) [Liu 1997]; 0.011 mM for NADPH (pH 7.0, 23°C, native enzyme) [Liu 1997]; 0.019 mM for FAD (pH 7.0, 23°C, native enzyme) [Liu 1997]; 0.025 mM for riboflavin (pH 7.0, 23°C, native enzyme) [Liu 1997]; 0.009 mM for NADPH (wild type enzyme, in 50 mM phosphate buffer, pH 7.0, at 22°C) [Chung 2012]; 0.01 mM for NADPH (mutant enzyme R225A, in 50 mM phosphate buffer, pH 7.0, at 22°C) [Chung 2012]; 0.016 mM for NADPH (mutant enzyme R133A, in 50 mM phosphate buffer, pH 7.0, at 22°C) [Chung 2012]; 0.034 mM for NADPH (mutant enzyme N134A, in 50 mM phosphate buffer, pH 7.0, at 22°C) [Chung 2012]
kcat in Vibrio harveyi: 34 s-1 for NADPH (pH 7.0, 23°C) [Jablonski 1977]; 5.2 s-1 for NADPH (mutant enzyme N134A, in 50 mM phosphate buffer, pH 7.0, at 22°C) [Chung 2012]; 9.2 s-1 for NADPH (mutant enzyme R133A, in 50 mM phosphate buffer, pH 7.0, at 22°C) [Chung 2012]; 19.2 s-1 for NADPH (mutant enzyme R225A, in 50 mM phosphate buffer, pH 7.0, at 22°C) [Chung 2012]; 23.8 s-1 for NADPH (wild type enzyme, in 50 mM phosphate buffer, pH 7.0, at 22°C) [Chung 2012]
kcat/KM in Vibrio harveyi: 12 mM-1 s-1 for NADPH (mutant enzyme R15A, in 50 mM phosphate buffer, pH 7.0, at 22°C) [Chung 2012]; 25 mM-1 s-1 for NADPH (mutant enzyme K167A, in 50 mM phosphate buffer, pH 7.0, at 22°C) [Chung 2012]; 150 mM-1 s-1 for NADPH (mutant enzyme N134A, in 50 mM phosphate buffer, pH 7.0, at 22°C) [Chung 2012]; 570 mM-1 s-1 for NADPH (mutant enzyme R133A, in 50 mM phosphate buffer, pH 7.0, at 22°C) [Chung 2012]; 2000 mM-1 s-1 for NADPH (mutant enzyme R225A, in 50 mM phosphate buffer, pH 7.0, at 22°C) [Chung 2012]; 2670 mM-1 s-1 for NADPH (wild type enzyme, in 50 mM phosphate buffer, pH 7.0, at 22°C) [Chung 2012]
Specific activity in Vibrio harveyi: 1.85 µmol/min/mg (pH 6.8, 23°C) [Gerlo 1975]; 51 µmol/min/mg (pH 7.0, 23°C) [Jablonski 1977]; 88.4 µmol/min/mg (23°C, pH not specified in the publication) [Lei 1994]
Function in Vibrio harveyi: physiological function (NADPH:FMN oxidoreductase is involved in bioluminescence by providing reduced FMN to luciferase) [Tanner 1996]
Variants in Vibrio harveyi: K167A (the mutant has apparently greatly increased Km and severely reduced kcat/Km values for NADPH and leads to a slight increase in kcat/Km for NADH) [Chung 2012]; N134A (the mutant shows strongly decreased kcat/Km for NADPH) [Chung 2012]; R133A (the mutant shows strongly decreased kcat/Km for NADPH) [Chung 2012]; R15A (the mutant has apparently greatly increased Km and severely reduced kcat/Km values for NADPH) [Chung 2012]; R225A (the mutant shows decreased kcat/Km for NADPH) [Chung 2012]
Subunits in Vibrio harveyi: monomer (1 * 28000, SDS-PAGE) [Lei 1994]; monomer (1 * 26312, calculated from sequence) [Lei 1994]
Molecular weight in Vibrio harveyi: 40000 Da (gel filtration) [Gerlo 1975, Jablonski 1977]; 63000 Da (sucrose density gradient centrifugation) [Gerlo 1975]; 26312 Da (1 * 26312, calculated from sequence) [Lei 1994]; 28000 Da (1 * 28000, SDS-PAGE) [Lei 1994]
pH optimum in Vibrio harveyi: 6.8 (assay at) [Gerlo 1975]; 5.5 [Jablonski 1977]; 7 (assay at) [Jablonski 1977, Liu 1997]
pH range in Vibrio harveyi: 5-10 (the enzyme exhibits a maximum activity at pH 5.5 which drops to a broad shoulder from pH 6.5 to pH 8.5 with an activity 75% that of maximum at pH 7.0. About 60% of maximal activity at pH 5.0, about 50% of maximal activity at pH 10.0) [Jablonski 1977]
Temperature optimum in Vibrio harveyi: 23 °C (assay at) [Gerlo 1975, Jablonski 1977, Lei 1994, Liu 1997]
Thermal stability in Vibrio harveyi: 55 °C (5 min, complete loss of activity) [Gerlo 1975]
Storage in Vibrio harveyi: -20°C, considerable loss of activity of reductase preparations [Gerlo 1975]; 4°C, considerable loss of activity of reductase preparations [Gerlo 1975]
Crystal structure in Vibrio harveyi: the 1.8 A crystal structure of flavin reductase P from Vibrio harVeyi is solved by multiple isomorphous replacement and reveals that the enzyme is a unique dimer of interlocking subunits, with 9352 A(2) of surface area buried in the dimer interface. Each subunit comprises two domains [Tanner 1996]
Cloning in Vibrio harveyi: overexpression in Escherichia coli [Lei 1994]; expressed in Escherichia coli BL21(DE3)pLysS cells [Chung 2012]
Purification in Vibrio harveyi: DEAE-Sepharose column chromatography, Mono Q column chromatography, and Superdex 75 gel filtration [Chung 2012]
Reaction and mechanism in Escherichia coli: FMNH2 + NADP+ = FMN + NADPH + H+ (reaction mechanism, overview) [Driggers 2014]
Natural substrates and products in Escherichia coli: FMN + NADPH + H+ -> FMNH2 + NADP+ [Gao 2007, Musila 2018]; FMNH2 + NADP+ <=> FMN + NADPH + H+ [Driggers 2014, Musila 2016]
Substrates and products in Escherichia coli: FAD + NADPH + H+ -> FADH2 + NADP+ (FMN is the preferred flavin substrate of SsuE but FAD and riboflavin are also reduced at significant rates, whereas lumiflavin is not) [Eichhorn 1999]; FMN + NADH + H+ -> FMNH2 + NAD+ (when NADH is the pyrimidinic substrate, a distinct activity maximum is obtained at an FMN concentration of 0.5 mM, whereas concentrations higher than 2.5 mM led to more than 60% decrease in specific activity) [Eichhorn 1999]; FMN + NADPH + H+ -> FMNH2 + NADP+ (FMN is the preferred flavin substrate of SsuE but FAD and riboflavin are also reduced at significant rates, whereas lumiflavin is not. When NADPH is supplied as pyrimidinic substrate, maximal reductase activity is obtained with 2.5-10 mM FMN, while higher FMN concentration leads to 15% decrease in SsuE activity. When NADH is the pyrimidinic substrate, a distinct activity maximum is obtained at an FMN concentration of 0.5 mM, whereas concentrations higher than 2.5 mM led to more than 60% decrease in specific activity) [Eichhorn 1999]; riboflavin + NADPH + H+ -> reduced riboflavin + NADP+ (FMN is the preferred flavin substrate of SsuE but FAD and riboflavin are also reduced at significant rates, whereas lumiflavin is not) [Eichhorn 1999]; FMN + NADPH + H+ -> FMNH2 + NADP+ (results from single-wavelength analyses at 450 and 550 nm show that reduction of FMN occurs in three distinct phases. Following a possible rapid equilibrium binding of FMN and NADPH to SsuE (MC-1) that occurs before the first detectable step, an initial fast phase (241 s-1) corresponds to the interaction of NADPH with FMN (CT-1). The second phase is a slow conversion (11 s-1) to form a charge-transfer complex of reduced FMNH2 with NADP+ (CT-2), and represents electron transfer from the pyridine nucleotide to the flavin. The third step (19 s-1) is the decay of the charge-transfer complex to SsuE with bound products (MC-2) or product release from the CT-2 complex. Results from isotope studies with [(4R)-2H]NADPH demonstrates a rate-limiting step in electron transfer from NADPH to FMN) [Gao 2007]; FMN binds tightly in a deeply held site, which makes available a second binding site, in which either a second FMN or the nicotinamide of NADPH can bind. The FMNH2-bound structure shows subtle changes consistent with its binding being weaker than that of FMN [Driggers 2014]; electron transfer to ferricyanide is performed with FMN-bound Y118A SsuE mutant varying concentrations of NADPH, and ferricyanide, the ferricyanide concentration is saturating to maintain pseudo-first-order kinetic conditions at varying NADPH concentrations [Musila 2016]
Substrates and products in Escherichia coli: FMN + NADPH + H+ -> FMNH2 + NADP+ (approximately one FMN is bound per monomer) [Musila 2018]; flavin reductases of two-component systems must transfer reduced flavin successfully to the monooxygenase enzymes for the insertion of single oxygen atom(s) into their respective substrates. Protein-protein interactions between the FMN-bound Y118 SsuE variants and SsuD, overview. A competition assay is performed with SsuE and SsuD. The enzyme also has desulfonation activity [Musila 2018]
Cofactors in Escherichia coli: the enzyme does not contain any bound flavin cofactor [Eichhorn 1999]; NADH (kcat/KM for NADPH is 335fold higher compared to kcat/KM for NADH) [Eichhorn 1999]; NADPH (kcat/KM for NADPH is 335fold higher compared kcat/KM for NADH) [Eichhorn 1999]; NADP+ [Driggers 2014, Musila 2016]; NADPH [Driggers 2014, Musila 2016, Musila 2018]
Inhibitors (-) in Escherichia coli: FMN (when NADPH is supplied as pyrimidinic substrate, maximal reductase activity is obtained with 2.5-10 mM FMN, while higher FMN concentration led to 15% decrease in SsuE activity. When NADH is the pyrimidinic substrate, a distinct activity maximum is obtained at an FMN concentration of 0.5 mM, whereas concentrations higher than 2.5 mM led to more than 60% decrease in specific activity) [Eichhorn 1999]
KM in Escherichia coli: 0.000054 mM for FMN (pH 7.9, 30°C) [Eichhorn 1999]; 0.0027 mM for FAD (pH 7.9, 30°C) [Eichhorn 1999]; 0.046 mM for NADPH (pH 7.9, 30°C, 0.003 mM FMN) [Eichhorn 1999]; 0.5555 mM for NADH (pH 7.9, 30°C, 0.0005 mM FMN) [Eichhorn 1999]; steady-state kinetic analysis of wild-type and mutant enzymes, kinetics of FMN binding, overview [Musila 2016]; steady-state Michaelis-Menten kinetics, and rapid-reaction kinetic analyses of Y118A, DELTAY118 SsuE, and wild-type SsuE, as well as stopped-flow kinetics, overview [Musila 2018]; 0.08 mM for FMN (pH 7.5, 25°C, recombinant mutant Y118F) [Musila 2018]; 0.11 mM for FMN (pH 7.5, 25°C, recombinant wild-type enzyme) [Musila 2018]
kcat in Escherichia coli: 4.25 s-1 for FMN (pH 7.5, 25°C, recombinant wild-type enzyme) [Musila 2018]; 5.27 s-1 for FMN (pH 7.5, 25°C, recombinant mutant Y118F) [Musila 2018]
kcat/KM in Escherichia coli: 0.00167 mM-1 s-1 for NADH (pH 7.9, 30°C, 0.0005 mM FMN) [Eichhorn 1999]; 0.0079 mM-1 s-1 for FMN (pH 7.9, 30°C) [Eichhorn 1999]; 0.28 mM-1 s-1 for FAD (pH 7.9, 30°C) [Eichhorn 1999]; 0.56 mM-1 s-1 for NADPH (pH 7.9, 30°C, 0.003 mM FMN) [Eichhorn 1999]; 38.63 mM-1 s-1 for FMN (pH 7.5, 25°C, recombinant wild-type enzyme) [Musila 2018]; 65.88 mM-1 s-1 for FMN (pH 7.5, 25°C, recombinant mutant Y118F) [Musila 2018]
Function in Escherichia coli: physiological function (SsuD is a monooxygenase that catalyzes the desulfonation of alkanesulfonates and requires reduced FMN, which is provided by the NAD(P)H:flavin oxidoreductase SsuE) [Eichhorn 1999]; physiological function (FMN reductase (SsuE) catalyzes the reduction of FMN by NADPH, and the reduced flavin is transferred to the monooxygenase (SsuD)) [Gao 2007]; evolution (enzyme SsuE is part of the flavodoxin-like superfamily. A Pi-helix present at the tetramer building interface of enzyme Ssue is unique to the reductases from two-component monooxygenase systems) [Driggers 2014]; metabolism (a general catalytic cycle is proposed for two-component reductases of the flavodoxin-like superfamily, by which the enzyme can potentially provide FMNH2 to its partner monooxygenase by different routes depending on the FMN concentration and the presence of a partner monooxygenase SsueD, overview) [Driggers 2014]; at least a dimeric association is required for the function of enzyme SsuE, FMN binding site structure, overview [Driggers 2014]; evolution (the flavin reductase of the alkanesulfonate monooxygenase system (SsuE) contains a conserved Pi-helix located at the tetramer interface that originates from the insertion of Tyr118 into helix alpha4 of SsuE, the presence of Pi-helices provides an evolutionary gain of function. Residue Tyr118 residue generates the Pi-helix in SsuE) [Musila 2016]; physiological function (the Pi-helix enables SsuE to effectively utilize flavin as a substrate in the two-component monooxygenase system of SsueE with SsueD, overview) [Musila 2016]; evolution (the SsuE FMN reductase of the alkanesulfonate monooxygenase system belongs to the NAD(P)H:FMN reductase family based on a conserved flavodoxin fold. The subgroup of enzymes in the NAD(P)H:FMN reductase family is comprised of flavin reductases from two-component monooxygenase systems. The diverging structural feature in these FMN reductases is a Pi-helix centrally located at the tetramer interface that is generated by the insertion of an amino acid in a conserved alpha4 helix) [Musila 2018]; malfunction (the Tyr insertional residue of SsuE makes specific contacts across the dimer interface that may assist in the altered mechanistic properties of this enzyme. The Y118F SsuE variant maintains the Pi-Pi stacking interactions at the tetramer interface and has kinetic parameters similar to those of wild-type SsuE. Substitution of the Pi-helical residue (Tyr118) to Ala or Ser transforms the enzymes into flavin-bound SsuE variants that can no longer support flavin reductase and desulfonation activities. These variants exist as dimers and can form protein-protein interactions with SsuD even though flavin transfer is not sustained. The DELRAY118 SsuE variant is flavin-free as purified and does not undergo the tetramer to dimer oligomeric shift with the addition of flavin. The absence of desulfonation activity can be attributed to the inability of DELTAY118 SsuE to promote flavin transfer and undergo the requisite oligomeric changes to support desulfonation. Results from these studies provide insights into the role of the SsuE Pi-helix in promoting flavin transfer and oligomeric changes that support protein-protein interactions with SsuD) [Musila 2018]
Function in Escherichia coli: enzyme structure analysis, structure-function relationship and substrate binding, overview [Musila 2018]
Variants in Escherichia coli: Y118A (site-directed mutagenesis, the SsuE variant converts the typically flavin-free enzyme to a flavin-bound form. The Y118A SsuE FMN cofactor is reduced with approximately 1 equiv of NADPH in anaerobic titration experiments, and the flavin remains bound following reduction. No measurable sulfite product is formed in a coupled assays with the Y118A SsuE variant and SsuD, demonstrating that flavin transfer is no longer supported) [Musila 2016]; generation of a Y118 deletion mutant, DELTAY118, and of point mutants Y118S and Y118F. The Tyr insertional residue of SsuE makes specific contacts across the dimer interface that may assist in the altered mechanistic properties of this enzyme. The Y118F SsuE variant maintains the Pi-Pi stacking interactions at the tetramer interface and has kinetic parameters similar to those of wild-type SsuE. Substitution of the Pi-helical residue (Tyr118) to Ala or Ser transforms the enzymes into flavin-bound SsuE variants that can no longer support flavin reductase and desulfonation activities. These variants exist as dimers and can form protein-protein interactions with SsuD even though flavin transfer is not sustained. The DELTAY118 SsuE variant is flavin-free as purified and does not undergo the tetramer to dimer oligomeric shift with the addition of flavin. The absence of desulfonation activity can be attributed to the inability of DELTAY118 SsuE to promote flavin transfer and undergo the requisite oligomeric changes to support desulfonation. Results from these studies provide insights into the role of the SsuE Pi-helix in promoting flavin transfer and oligomeric changes that support protein-protein interactions with SsuD. A 10fold lower binding affinity for flavin binding is observed with the DELTAY118 SsuE deletion variant than with wild-type SsuE. Although the DELTAY118 SsuE variant is unable to support NADPH oxidase activity, the 10fold decrease in flavin affinity would not account for the absence of activity because the flavin should still bind at the saturating concentrations of FMN used in the flavin reductase assays. Inability of Y118A, Y118S, and DELTAY118 SsuE to support desulfonation in the coupled assay [Musila 2018]; Y118A (site-directed mutagenesis, altered kinetics compared to wild-type, inability of Y118A SsuE to support desulfonation in the coupled assay. The mutant forms dimers in contrast to the wild-type) [Musila 2018]; Y118F (site-directed mutagenesis, altered kinetics compared to wild-type.The mutant forms tetramers like the wild-type) [Musila 2018]
Variants in Escherichia coli: Y118S (site-directed mutagenesis, inability of Y118S SsuE to support desulfonation in the coupled assay. The mutant forms dimers in contrast to the wild-type) [Musila 2018]
Subunits in Escherichia coli: homodimer (2 * 23700, calculated from sequence) [Eichhorn 1999]; homodimer (2 * 25400, SDS-PAGE) [Eichhorn 1999]; analytical ultracentrifugation studies of SsuE confirm a dimer-tetramer equilibrium exists in solution, with FMN binding favoring the dimer. The active site includes residues from both subunits [Driggers 2014]; tetramer (dimer of dimers, 4 * 21300, analytical ultracentrifugation) [Driggers 2014]; homodimer (2 * 21300, recombinant mutant Y118A and Y118S, SDS-PAGE) [Musila 2018]; homotetramer (4 * 21300, recombinant wild-type enzyme and mutants DELTAY188 and Y118F enzyme, SDS-PAGE) [Musila 2018]
Molecular weight in Escherichia coli: 23700 Da (2 * 23700, calculated from sequence) [Eichhorn 1999]; 25400 Da (2 * 25400, SDS-PAGE) [Eichhorn 1999]; 58400 Da (gel filtration) [Eichhorn 1999]; formation of a stable complex between the flavin mononucleotide (FMN) reductase (SsuE) and monooxygenase (SsuD) of the alkanesulfonate monooxygenase system. The stoichiometry for protein-protein interactions is proposed to involve a 1:1 monomeric association of SsuE with SsuD. Interactions between the two proteins do not lead to overall conformational changes in protein structure [Abdurachim 2006]; 40900 Da (dimeric SsueE in presence of flavin, analytical ultracentrifugation) [Driggers 2014]; 73100 Da (tetrameric SsuE enzyme in the absence of flavin, analytical ultracentrifugation) [Driggers 2014]; 39000 Da (gel filtration, dimeric flavin-free mutant Y118A) [Musila 2018]; 40000 Da (gel filtration, dimeric flavin-free mutant Y118S) [Musila 2018]; 42000 Da (gel filtration, dimeric flavin-bound mutants Y118A and Y118S) [Musila 2018]; 73000 Da (gel filtration, tetrameric flavin-bound wild-type enzyme) [Musila 2018]; 79000 Da (gel filtration, tetrameric flavin-free mutant Y118F) [Musila 2018]; 84000 Da (gel filtration, tetrameric flavin-free mutant DELTAY118) [Musila 2018]
pH optimum in Escherichia coli: 7.9 (assay at) [Eichhorn 1999]; 7.5 (assay at) [Musila 2016, Musila 2018]
Temperature optimum in Escherichia coli: 30 °C (assay at) [Eichhorn 1999]; 25 °C (assay at) [Musila 2016, Musila 2018]
Crystal structure in Escherichia coli: vapor-diffusion technique yields single crystals that grow as hexagonal rods and diffract to 2.9 A resolution using synchrotron X-ray radiation. The protein crystallizes in the primitive hexagonal space group P622. Substitution of two leucine residues (Leu114 and Leu165) to methionine is performed to obtain selenomethionine-containing SsuE for MAD phasing. The selenomethionine derivative of SsuE has been expressed and purified and crystals of the protein have been obtained with and without bound FMN [Gao 2005]; purified recombinant enzyme in apoform, or complexed with FMN or FMNH2, hanging drop vapour diffusion method, mixing 0.004 ml of 10 mg/ml of protein in 10 mM HEPES, pH 7.0, with 0.002 ml of reservoir solution containing 7.5% w/v PEG 3350 and 0.1 M sodium citrate, at room temperature, for complexed protein, the crystals are soaked in an AML containing 1 mM FMN solution, X-ray diffraction structure determination and analysis at 1.9-2.3 A resolution [Driggers 2014]
Cloning in Escherichia coli: gene ssueE, phylogenetic tree, recombinant expression [Driggers 2014]; gene ssueE, recombinant expression of wild-type and mutant enzymes in Escherichia coli strain BL21(DE3) [Musila 2016]; recombinant expression of wild-type and mutant enzymes in Escherichia coli strain BL21(DE3) [Musila 2018]
Purification in Escherichia coli: SsuE is purified to homogeneity as an N-terminal histidine-tagged fusion protein [Eichhorn 1999]; recombinant enzyme [Driggers 2014]; recombinant wild-type and mutant enzymes from Escherichia coli strain Bl21(DE3) [Musila 2016, Musila 2018]
Substrates and products in Bacillus cereus: FMNH2 + NADP+ <=> FMN + NADPH + H+ (FMN is enzyme-bound) [Gwenin 2015]; the nitroreductase of Bacillus cereus strain ATCC 14579 encoded by gene BC_1619 also shows NADPH-dependent FMN reductase activity, and interacts with the prodrug 5-(1-aziridinyl)-2,4-dinitrobenzamide, i.e. CB1954, converting it to either the toxic 2'- or 4'-hydroxylamine metabolites with cofactor NAD(P)H, overview [Gwenin 2015]
Cofactors in Bacillus cereus: NADP+ [Gwenin 2015]; NADPH [Gwenin 2015]
KM in Bacillus cereus: 0.2 mM for NADPH (with FMN, pH 7.2, 37°C) [Gwenin 2015]
kcat in Bacillus cereus: 1.5 s-1 for NADPH (with FMN, pH 7.2, 37°C) [Gwenin 2015]
kcat/KM in Bacillus cereus: 7.3 mM-1 s-1 for NADPH (with FMN, pH 7.2, 37°C) [Gwenin 2015]
Subunits in Bacillus cereus: homodimer (2 * 26000-34000, SDS-PAGE) [Gwenin 2015]
Molecular weight in Bacillus cereus: 60000 Da (recombinant His-tagged enzyme, gel filtration) [Gwenin 2015]
pH optimum in Bacillus cereus: 7.2 (assay at) [Gwenin 2015]
Temperature optimum in Bacillus cereus: 37 °C (assay at) [Gwenin 2015]
Cloning in Bacillus cereus: gene BC_1619, DNA and amino acid sequence determination and analysis, recombinant expression of His-tagged enzyme in Escherichia coli strain DH5alpha [Gwenin 2015]
Purification in Bacillus cereus: recombinant His-tagged enzyme from Escherichia coli strain DH5alpha by nickel affinity chromatography and desalting gel filtration [Gwenin 2015]
Renaturation in Bacillus cereus: insolubleoverexpressed enzyme protein is resuspended in a resuspension buffer containing 20 ml, 20 mM Tris-HCL, 0.5 M NaCl, pH 8.0, sonicated for 50 s discontinuously, spun down at 8000 rpm (5400 x g) at 4°C for 10 min, pellets resuspended in isolation buffer containing 15 ml, 20 mM Tris-HCL, 0.5 M NaCl, 2% Triton X-100, and 12% w/v urea, pH 8.0 [Gwenin 2015]

Enzyme: EC 1.5.1.38: FMN reductase (NADPH).
Synonyms: (NADPH)-dependent flavin mononucleotide reductase, (NADPH)-dependent FMN reductase, BC_1619, flavin reductase P, FMN reductase, FRP, More, NAD(P)H:FMN reductase, NADPH specific FMN reductase, NADPH-flavin oxidoreductase, NADPH-FMN oxidoreductase, NADPH:FMN oxidoreductase, SsuE, ssueE, ycbP, ydgI
BRENDA pathways: flavin biosynthesis; vitamin B12 metabolism
KEGG pathways: Biosynthesis of secondary metabolites; Biosynthesis of type II polyketide products; Riboflavin metabolism
MetaCyc pathways: 5,6-dimethylbenzimidazole biosynthesis I (aerobic); bacterial bioluminescence; dibenzothiophene desulfurization; two-component alkanesulfonate monooxygenase
Protein in Vibrio harveyi: studied in [Gerlo 1975, Jablonski 1977, Lei 1998, Lei 1994, Liu 1997, Chung 2012]; frp (Q56691) [Tanner 1996]
Names used in Vibrio harveyi: NADPH specific FMN reductase [Jablonski 1977]; NADPH:FMN oxidoreductase [Jablonski 1977, Tanner 1996, Liu 1997]; FRP [Lei 1998, Lei 1994, Chung 2012]; NADPH-FMN oxidoreductase [Lei 1998]; flavin reductase P [Lei 1994, Tanner 1996]; NADPH-flavin oxidoreductase [Lei 1994, Chung 2012]
Protein in Escherichia coli: ssuE (P80644) [Eichhorn 1999, Driggers 2014, Musila 2016, Musila 2018]; studied in [Gao 2007, Abdurachim 2006, Gao 2005]
Names used in Escherichia coli: SsuE [Eichhorn 1999, Gao 2007, Abdurachim 2006, Gao 2005, Driggers 2014, Musila 2018]; (NADPH)-dependent flavin mononucleotide reductase [Driggers 2014]; (NADPH)-dependent FMN reductase [Driggers 2014]; FMN reductase [Driggers 2014, Musila 2016]; ssueE [Driggers 2014]; ycbP [Driggers 2014]; NAD(P)H:FMN reductase [Musila 2016]; NADPH:FMN reductase [Musila 2018]
Protein in Bacillus cereus: BC_3024 (Q81BW8) [Gwenin 2015]
Names used in Bacillus cereus: BC_1619 [Gwenin 2015]; cf. EC 1.7.12 [Gwenin 2015]; ydgI [Gwenin 2015]

References:
[Gerlo 1975] Gerlo, E.; Charlier, J. Identification of NADH-specific and NADPH-specific FMN reductases in Beneckea harveyi (1975), Eur. J. Biochem., 57, 461-467.
[Jablonski 1977] Jablonski, E.; DeLuca, M. Purification and properties of the NADH and NADPH specific FMN oxidoreductases from Beneckea harveyi (1977), Biochemistry, 16, 2932-2936.
[Lei 1998] Lei, B.; Tu, S.C. Mechanism of reduced flavin transfer from Vibrio harveyi NADPH-FMN oxidoreductase to luciferase (1998), Biochemistry, 37, 14623-14629.
[Lei 1994] Lei, B.; Liu, M.; Huang, S.; Tu, S.C. Vibrio harveyi NADPH-flavin oxidoreductase: cloning, sequencing and overexpression of the gene and purification and characterization of the cloned enzyme (1994), J. Bacteriol., 176, 3552-3558.
[Tanner 1996] Tanner, J.J.; Lei, B.; Tu, S.C.; Krause, K.L. Flavin reductase P: structure of a dimeric enzyme that reduces flavin (1996), Biochemistry, 35, 13531-13539.
[Liu 1997] Liu, M.; Lei, B.; Ding, Q.; Lee, J.C.; Tu, S.C. Vibrio harveyi NADPH:FMN oxidoreductase: preparation and characterization of the apoenzyme and monomer-dimer equilibrium (1997), Arch. Biochem. Biophys., 337, 89-95.
[Eichhorn 1999] Eichhorn, E.; van der Ploeg, J.R.; Leisinger, T. Characterization of a two-component alkanesulfonate monooxygenase from Escherichia coli (1999), J. Biol. Chem., 274, 26639-26646.
[Gao 2007] Gao, B.; Ellis, H.R. Mechanism of flavin reduction in the alkanesulfonate monooxygenase system (2007), Biochim. Biophys. Acta, 1774, 359-367.
[Abdurachim 2006] Abdurachim, K.; Ellis, H.R. Detection of protein-protein interactions in the alkanesulfonate monooxygenase system from Escherichia coli (2006), J. Bacteriol., 188, 8153-8159.
[Gao 2005] Gao, B.; Bertrand, A.; Boles, W.H.; Ellis, H.R.; Mallett, T.C. Crystallization and preliminary X-ray crystallographic studies of the alkanesulfonate FMN reductase from Escherichia coli (2005), Acta Crystallogr. Sect. F, 61, 837-840.
[Chung 2012] Chung, H.W.; Tu, S.C. Structure-function relationship of Vibrio harveyi NADPH-flavin oxidoreductase FRP: essential residues Lys167 and Arg15 for NADPH binding (2012), Biochemistry, 51, 4880-4887.
[Gwenin 2015] Gwenin, V.; Poornima, P.; Halliwell, J.; Ball, P.; Robinson, G.; Gwenin, C. Identification of novel nitroreductases from Bacillus cereus and their interaction with the CB1954 prodrug (2015), Biochem. Pharmacol., 98, 392-402 .
[Driggers 2014] Driggers, C.; Dayal, P.; Ellis, H.; Andrew Karplus, P. Crystal structure of Escherichia coli SsuE defining a general catalytic cycle for FMN reductases of the flavodoxin-like superfamily (2014), Biochemistry, 53, 3509-3519 .
[Musila 2016] Musila, J.; Ellis, H. Transformation of a flavin-free FMN reductase to a canonical flavoprotein through modification of the Pi-helix (2016), Biochemistry, 55, 6389-6394 .
[Musila 2018] Musila, J.M.; L Forbes, D.; Ellis, H.R. Functional evaluation of the alpha-helix in the NAD(P)H FMN reductase of the alkanesulfonate monooxygenase system (2018), Biochemistry, 57, 4469-4477 .